CBSS-269801.1.peg.809

Functional roles, each with the reactions it catalyses.

Alanine dehydrogenase (EC 1.4.1.1)
  H2O + NAD + L-Alanine <=> NADH + NH3 + Pyruvate + H+ (rxn00278)
DNA polymerase III alpha subunit (EC 2.7.7.7)
  (nothing) <=> DNA replication (rxn13783)

Class: Clustering-based subsystems > DNA pol III alpha and a number of apparently unrelated functions